Curated chemical-gene interactions, Comparative Toxicogenomics Database
Organism: Homo sapiens

The compound results in decreased expression of mRNA:
- ABCB11, ABCC6, ACSM3, AFF3, AGXT, ALDH5A1, ALDH6A1, ALDH8A1, CYP3A5, CYP3A7, CYP4A11, CYP4A22, CYP4F3, CYP7A1, CYP8B1, DPYD, EPHX2, FMO3, FMO4, GAMT, GLYAT, GPHN, HNMT, MAOA, MAOB, NEB, NNMT, PTPRD, RAPGEF4, SLC10A1, SLC22A7, SLC22A9, SLCO2B1, SULT1E1, SULT2A1, TENM1, TENM2, UGT3A1, VPS13B (PMID 26100227)

The compound results in increased expression of mRNA:
- AREG, DHRS9, GEM, GLS, GPRC5A, ISG20, MAFF, MMP1, RRAD (PMID 26100227)

The compound results in increased cleavage of protein:
- CASP8 (PMID 29458164)

The compound results in increased activity of protein:
- CASP9 (PMID 29458164)

The compound metabolite results in increased expression of mRNA:
- FAS (PMID 30465738)

The compound results in increased expression of protein:
- H2AX (PMID 31154085)

The compound results in decreased expression of protein:
- PARP1 (PMID 29458164)

Interactions in context:
- the compound results in increased activity of and results in increased cleavage of CASP3 protein (PMID 29458164)
- CYP3A4 protein results in increased susceptibility to the compound (PMID 32910235)

Effects on cell and tissue processes:
- the compound results in increased apoptotic process, in Liver, Cell Line, Tumor (PMID 29458164)
- the compound results in decreased cell growth, in Liver, Cell Line, Tumor (PMID 29458164)
- [CYP3A4 protein results in increased susceptibility to the compound] which results in decreased cellular metabolic process, in Hep G2 Cells (PMID 32910235)
- the compound affects regulation of mitochondrial membrane potential, in Liver, Cell Line, Tumor (PMID 29458164)

Compound: heliotrine (MeSH C010178)
